NC 1900
Rattus norvegicus, Comparative Toxicogenomics Database, MeSH C115056

NC 1900 results in increased activity of protein:
- Avpr1a (PMID 12646291)

Interactions in context:
- Carbachol promotes the reaction [[NC 1900 results in increased activity of AVPR1A protein] which results in increased abundance of Calcium] (PMID 12646291)
- [NC 1900 results in increased activity of AVPR1A protein] which results in increased abundance of Calcium (PMID 12646291)
- Nicardipine inhibits the reaction [Carbachol promotes the reaction [[NC 1900 results in increased activity of AVPR1A protein] which results in increased abundance of Calcium]] (PMID 12646291)
- Nicardipine inhibits the reaction [[NC 1900 results in increased activity of AVPR1A protein] which results in increased abundance of Calcium] (PMID 12646291)
